Organism: Homo sapiens

Regulation collected from pathway and interaction resources:
Signalling regulators without a cited paper, each activates [this gene product]: ADCYAP1, NR3C1 [Wang]
HIF1A (Hypoxia-inducible factor 1-alpha) regulates transcription of [this gene product] [HTRIdb; PMID 19828020]
SP1 (Transcription factor Sp1) represses transcription of [this gene product] [ExTRI, TFactS; PMID 20150657]
YY1 (Transcriptional repressor protein YY1) induces transcription of [this gene product] [TFactS; PMID 20150657]

Intercellular roles and location: intracellular, peripheral, transmembrane

Target: PEMT
Identifier: Q9UBM1
Protein name: Phosphatidylethanolamine N-methyltransferase